Insulin signaling
Impact of Fetuin-A (AHSG) on Tumor Progression and Type 2 Diabetes. Josiah Ochieng, et al. Int J Mol Sci. 2018 Aug;19(8):2211. PMC6121429, F3

Insulin signaling. (A), activation of the insulin receptor by binding of insulin to the α-subunits of its receptor, initiates autophosphorylation of the intracellular portion of the β-subunits, resulting in the recruitment and phosphorylation or receptor substrates such as IRS-1, IRS-2, IRS-3, and IRS-4 Shc proteins. Shc activates Ras-MAP pathway, culminating in proliferation. IRS proteins activate the PI3K-AKT pathway, the signal of which is transmitted to promote translocation of GLUT4 and glucose transport into the cell. (B), the binding of fetuin-A to the extracellular portion of beta subunit attenuates tyrosine kinase signaling, resulting in reduced glucose transport and hence a possible source for insulin resistance.

Text mining of the figure suggests these Homo sapiens genes: IRS1, IRS2, IRS3P
